Pathway figure: Noncoding RNAs as an emerging resistance mechanism to immunotherapies in cancer: basic evidence and therapeutic implications
Paper: Noncoding RNAs as an emerging resistance mechanism to immunotherapies in cancer: basic evidence and therapeutic implications. Man Wang, et al. Front Immunol. 2023;14:1268745. PMC10520974, F7
Automatic matches of the figure's words to Homo sapiens gene names (unchecked): CD4, TAM, TGFBR1, TGFBR2, CD28, CD38, CSF1R

Caption: Mechanisms of action of potential ncRNA-based immunotherapeutics. Several ncRNA-centered immunotherapies have been developed. The TGF-β1/SMAD3 signaling pathway can inhibit the expression of T-bet and IFN-γ, thereby blunting NK cell activity. CD56-NP-miR-186 improves NK cytotoxicity by targeting TGFBR1 and TGFBR2. siPD-L1@PLGA suppresses IFN-γ-mediated PD-L1 induction and induces local expansion of CD8+ T cells. pCD28-siRNA-PD-1 can increase CD28 expression and reduce PD-1 expression. It also induces antitumor immune responses by increasing the populations of CD4+ T cells and CD8+ T cells while repressing Treg expansion. EVs/siCD38 impedes CD38-mediated adenosine generation and facilitates macrophage repolarization toward tumor-suppressive M1-like phenotype. CD.siRNA.stearic acid-PEG-SA induces the reprograming of M2 macrophages to M1 phenotype by silencing CSF-1R. These ncRNA-based approaches can reverse cancer resistance to conventional immunotherapies and hold great promise for the clinical use in cancer treatment. IFN-γ, interferon-γ; TGFBR1, transforming growth factor-β receptor 1; TGFBR2, transforming growth factor-β receptor 2; NK cell, natural killer cell; Treg, regulatory T cell; TGF-β1, transforming growth factor-β1; IFNγR, interferon-γ receptor; PD-L1, programmed cell death-ligand 1; PD-1, programmed cell death protein-1; MDSC, myeloid-derived suppressive cell; TAM, tumor-associated macrophage; CSF-1R, colony stimulating factor-1 receptor.
